Relations of Homo sapiens FCSK in Recon X, through Pathway Commons
The pairs below are inferred automatically from reactions and complexes. Any citations are for those, not for the pair itself.

FCSK catalyses a step that precedes the step catalysed by FPGT [PMID 12056818, 16086588].
FCSK controls consumption of L-fucose.
FCSK controls production of L-fucopyranose 1-phosphate.